Organism: Trypanosoma brucei brucei (strain 927/4 GUTat10.1)

Member: Ubiquinone biosynthesis protein COQ4 homolog, mitochondrial, gene Tb11.01.5180, UniProt Q382H9, EC 4.1.1.130
  a 4-hydroxy-3-methoxy-5-(all-trans-polyprenyl)benzoate + H(+) = a 2-methoxy-6-(all-trans-polyprenyl)phenol + CO2 [RHEA:81179]
  Cofactors: Zn(2+)
  Location: Mitochondrion inner membrane; Peripheral membrane protein; Matrix side
  Function: Lyase that catalyzes the C1-decarboxylation of 4-hydroxy-3-methoxy-5-(all-trans-polyprenyl)benzoic acid into 2-methoxy-6-(all-trans-polyprenyl)phenol during ubiquinone biosynthesis.
  Evidence for the pathway: by sequence model

Pathway: ubiquinone biosynthesis (cofactor biosynthesis) in Trypanosoma brucei brucei (strain 927/4 GUTat10.1).
